The Putative Peptide Transporter Carbon Starvation CstA (CstA) Family (TC 2.A.114)
============================================================

Transporter Classification Database family. Class 2: Electrochemical Potential-driven Transporters; subclass 2.A: Porters (uniporters, symporters, antiporters). Superfamily: APC Superfamily.

The CstA family consists of proteins from bacteria, and archaea. These proteins are of various sizes and topologies. For example, CstA of E. coli has 701 aas with 18 putative TMSs. It has a long N-terminal CstA domain and a short C-terminal DUF4161 domain. This protein is encoded by a carbon starvation inducible gene cstA that is under cyclic AMP-CRP control. Circumstantial evidence suggested that it may be a peptide transporter (Schultz and Matin, 1991). A Campylobacter jejuni homologue has been shown to transport di- and tripeptides (see TC# 2.A.114.1.5) (Rasmussen et al., 2013).